Pathway figure: Total Synthesis of (+)-Sorangicin A
Paper: PMC2749982
